MNXR129949: reaction in the MetaNetX namespace

Reaction: 2-Aminobenzoyl-KLR (MNXM162274) + SEKQ-N-(2,4-dinitrophenyl)ethylenediamine (MNXM169093) = 2-Aminobenzoyl-KLRSEKQ-N-(2,4-dinitrophenyl)ethylenediamine (MNXM165771) + H2O (WATER)
Not balanced or not checked.
Compounds:
- 2-Aminobenzoyl-KLR (MNXM162274; sabiorkM:25697)
- SEKQ-N-(2,4-dinitrophenyl)ethylenediamine (MNXM169093; sabiorkM:25554)
- 2-Aminobenzoyl-KLRSEKQ-N-(2,4-dinitrophenyl)ethylenediamine (MNXM165771; sabiorkM:25701)
- H2O (WATER; mnx:WATER), H2O, charge 0, SMILES [H]O[H]
EC numbers: 3.4.21

The same reaction in each source database:
- SABIO-RK 10687: H2O + 2-Aminobenzoyl-KLRSEKQ-N-(2,4-dinitrophenyl)ethylenediamine = SEKQ-N-(2,4-dinitrophenyl)ethylenediamine + 2-Aminobenzoyl-KLR
